A compound

Properties
  Formula: C36H43O25
  Exact mass: 875.2093
  Mol weight: 875.71

Reactions
  Delphinidin 3-O-(6''-O-malonyl)-beta-glucoside-3'-O-beta-glucoside + UDP-glucose <=> this compound + UDP (R07914, EC 2.4.1.249)
  this compound <=> Ternatin A1 (R07915)
  2 UDP-glucose + Delphinidin 3-O-(6''-O-malonyl)-beta-D-glucoside <=> 2 UDP + this compound (R10063, EC 2.4.1.249)

Pathways
  Anthocyanin biosynthesis (map00942)

Classification
  Lipids > PK  Polyketides > PK12 Flavonoids > PK1201 Anthocyanidins
  Phytochemical compounds > Flavonoids > Flavonoids > Anthocyanidins and anthocyanins
  Glycosides > O-glycosides > Anthocyanin glycosides > Glycosylated delphinidin
  Dietary phytochemicals [br08012.html] > Flavonoids

The compound described above: Ternatin C5
KEGG compound C16303
Also called: Delphinidin 3-O-(6''-O-malonyl)-beta-D-glucoside-3',5'-di-O-beta-D-glucoside

Cross-references
  PubChem: 47205611
  LIPIDMAPS: LMPK12010333
  KNApSAcK: C00014808
  NIKKAJI: J1.034.459J
